Ankrah2021 - Genome scale metabolic model of Drosophila gut microbe Acetobacter tropicalis (BioModels MODEL2002040004): Vitamin B2 (riboflaavin) metabolism
Organism: Acetobacter tropicalis
3 reactions and 3 genes.

reaction | equation | compartment | EC | gene rule | PMID
FMN adenylyltransferase | ATP + FMN + H+ -> FAD + Diphosphate | cytoplasm | 2.7.7.2 | AtDm6_1423 | -
FMN reductase | FMN + H+ + NADH -> Reduced FMN + NAD+ | cytoplasm | 1.5.1.41, 1.5.1.42, 1.5.1.-, 1.5.1.39 | AtDm6_2074 | -
5,6-dimethylbenzimidazole synthase | Reduced FMN + H+ + NADH + O2 <-> Dialurate + 5,6-Dimethylbenzimidazole + D-Erythrose 4-phosphate + H2O + NAD+ | cytoplasm | 1.13.11.79 | AtDm6_0940 | -